RPS6KB2
Organism: Homo sapiens
Modification: phosphorylation
Protein name: Ribosomal protein S6 kinase beta-2

Substrates and sites (the sources may list a subunit or partner of the modifying enzyme):
1. EEF2K: Ser366 [KEA, PhosphoSite; PMID 11171059, 11500364, 14709557, 15024086]
2. GSK3B: Ser9 [PhosphoSite, REACH; PMID 33869186]
3. HNRNPA1: Ser4 [PhosphoSite]; Ser6 [PhosphoSite, REACH, RLIMS-P, Sparser; PMID 25324306, 29344170]
4. HSPB1: Ser78 [HPRD, KEA, PhosphoNetworks, PhosphoSite, phosphoELM; PMID 10383393, 11383510, 12096113, 1332886, 15302935, 17081983, 1730670, 7799959, 93076920]; Ser82 [HPRD, KEA, PhosphoNetworks, PhosphoSite, phosphoELM; PMID 1332886, 15302935, 15728188, 16097034, 16565220, 16964243, 17081983, 1730670, 18088087, 7799959, 93076920]
5. KRT18: Ser53 [HPRD, KEA, PhosphoNetworks, PhosphoSite, phosphoELM; PMID 1374067, 15368451, 7523419]
6. LMNB1: Ser393 [KEA; PMID 16083285, 16565220, 17081983, 90263082]
7. MXD1: Ser145 [SIGNOR; PMID 18451027]
8. RICTOR: Thr1135 [PhosphoSite]
9. RPS6: Ser235 [KEA; PMID 15358595, 15471950, 16083285, 17081983, 1985906, 86287375]; Ser236 [KEA, REACH; PMID 15358595, 15471950, 16083285, 17081983, 1985906, 92042229, 20146692]
10. TARBP2: Ser283 [PhosphoSite, SIGNOR; PMID 27407113]; Ser286 [SIGNOR; PMID 27407113]